RHEA:73587: UMP(in) + CTP(out) = UMP(out) + CTP(in)

Left side:
- UMP [uridine 5'-monophosphate(2−)] (inside): CHEBI:57865; formula C9H11N2O9P, charge -2; SMILES O=c1ccn([C@@H]2O[C@H](COP(=O)([O-])[O-])[C@@H](O)[C@H]2O)c(=O)[nH]1
- CTP [CTP(4−)] (outside): CHEBI:37563; formula C9H12N3O14P3, charge -4; SMILES Nc1ccn([C@@H]2O[C@H](COP(=O)([O-])OP(=O)([O-])OP(=O)([O-])[O-])[C@@H](O)[C@H]2O)c(=O)n1
Right side:
- UMP [uridine 5'-monophosphate(2−)] (outside): CHEBI:57865; formula C9H11N2O9P, charge -2; SMILES O=c1ccn([C@@H]2O[C@H](COP(=O)([O-])[O-])[C@@H](O)[C@H]2O)c(=O)[nH]1
- CTP [CTP(4−)] (inside): CHEBI:37563; formula C9H12N3O14P3, charge -4; SMILES Nc1ccn([C@@H]2O[C@H](COP(=O)([O-])OP(=O)([O-])OP(=O)([O-])[O-])[C@@H](O)[C@H]2O)c(=O)n1
Reaction SMILES (left to right): O=C1C=CN([C@@H]2O[C@H](COP(=O)([O-])[O-])[C@@H](O)[C@H]2O)C(=O)N1.NC1=NC(=O)N([C@@H]2O[C@H](COP(=O)([O-])OP(=O)([O-])OP(=O)([O-])[O-])[C@@H](O)[C@H]2O)C=C1>>O=C1C=CN([C@@H]2O[C@H](COP(=O)([O-])[O-])[C@@H](O)[C@H]2O)C(=O)N1.NC1=NC(=O)N([C@@H]2O[C@H](COP(=O)([O-])OP(=O)([O-])OP(=O)([O-])[O-])[C@@H](O)[C@H]2O)C=C1
Status: approved, transport across a membrane, chemically balanced.

Enzymes curated in Swiss-Prot (2 proteins, 2 organisms):
- Homo sapiens (Human): SLC25A36, Solute carrier family 25 member 36 (Q96CQ1; experimental; PMID:25320081)
- Mus musculus (Mouse): Slc25a36, Solute carrier family 25 member 36 (Q922G0; by similarity)

Literature: PMID:25320081
